QDPR deficiency
KEGG variant 5860v1, Homo sapiens
Type: Loss of function
Gene: QDPR  dihydropteridine reductase isoform 1

Variations:
- mutations; OmimVar: 612676

Networks:
- Phenylalanine and tyrosine metabolism (nt06016)

Diseases:
- Phenylketonuria (H00167)

References:
- Dianzani I et al. Two new mutations in the dihydropteridine reductase gene in patients with tetrahydrobiopterin deficiency. J Med Genet 30:465-9 (1993) PMID:8326489
